Dual-view setup of the enRoute visualization technique
enRoute: dynamic path extraction from biological pathway maps for exploring heterogeneous experimental datasets. Christian Partl, et al. BMC Bioinformatics. 2013;14(Suppl 19):S3-S3. PMC3980897, F1

The dual-view setup of the enRoute visualization technique. (a) The ErbB signaling pathway from the Wikipathways database, augmented to show abstract experimental data and a selected path (orange). (b) The selected path is extracted and displayed top-down along with associated experimental data from a TCGA glioblastoma multiforme dataset.

Text mining of the figure suggests these Homo sapiens genes: EGFR, GRB2, SOST, NRAS, HRAS, KRAS, ARAF
